Pathway figure: The proposed biosynthetic pathway for xanthomonadins in Xanthomonas campestris pv
Paper: A novel 3‐oxoacyl‐ACP reductase (FabG3) is involved in the xanthomonadin biosynthesis of Xanthomonas campestris pv. campestris . Yonghong Yu, et al. Mol Plant Pathol. 2019 Dec;20(12):1696-1709. PMC6859482, F7
Text mining of the figure suggests these Homo sapiens genes: NDUFAB1

Caption: The proposed biosynthetic pathway for xanthomonadins in Xanthomonas campestris pv. campestris. The precursor 3‐hydroxylbenzoic acid is ligated to ACP (or CoA) by XanA2. Xcc3998 and Xcc4004 in the pig cluster are proposed to encode the keto synthase and dehydratase, respectively, involved in xanthomonadin biosynthesis.
